A KEGG ortholog group

Name of this ortholog: Drexlerviridae/Straboviridae DNA methyltransferase
KEGG ortholog K27915
